Possible Homo sapiens genes, matched automatically to the figure's text: ADPGK, G6PC3, AKR1E2, DHDH

Caption: Illustration of 1,5‐anhydroglucitol metabolism in neutrophils, highlighting the impact of inactivating SGLT5 variants, starch‐rich diets, and SGLT2 inhibitor treatment in the context of GSD1b and G6PC3 deficiency. (A) In healthy neutrophils, circulating 1,5‐anhydroglucitol (1,5‐AG) enters the cells and is phosphorylated in the cytosol through side activities of glucose‐phosphorylating enzymes, such as low‐Km hexokinases and ADP‐dependent glucokinase. The resulting 1,5‐anhydroglucitol‐6‐phosphate (1,5‐AG6P) is transported into the endoplasmic reticulum via the G6PT transporter, where it is hydrolyzed by G6PC3 into inorganic phosphate and 1,5‐AG. (B) In neutrophils from patients with GSD1b or G6PC3 deficiency, 1,5‐AG6P accumulates due to impaired activity of either G6PT or G6PC3. Since 1,5‐AG6P is a potent inhibitor of all low‐Km hexokinases (soluble HK3 and mitochondria‐bound HK1, HK2), this leads to a depletion of glucose‐6‐phosphate and impairs essential metabolic pathways, including glycolysis, the pentose phosphate pathway, and protein glycosylation—ultimately resulting in neutrophil dysfunction and neutropenia. (C) Blood levels of 1,5‐AG are influenced by both diet and genetic factors. A starch‐rich diet, commonly followed by GSD1b patients, is expected to increase circulating 1,5‐AG levels, exacerbating neutropenia and complicating treatment. Conversely, individuals carrying loss‐of‐function variants in SLC5A10—the gene encoding the renal SGLT5 transporter specific for 1,5‐AG—exhibit reduced blood levels of 1,5‐AG. This observation underpins the rationale for developing specific SGLT5 inhibitors. 1,5‐AG, 1,5‐anhydroglucitol; 1,5‐AG6P, 1,5‐anhydroglucitol‐6‐phosphate; ADPGK, ADP‐dependent glucokinase; AKR1E2, aldo‐keto reductase family 1 member 2; DHDH, dimeric dihydrodiol dehydrogenase; ER, endoplasmic reticulum; G6PC3, Glucose‐6‐phosphatase catalytic subunit 3; G6PT, Glucose‐6‐phosphate transporter; Glucose‐6P, Glucose‐6‐phosphate; HK, hexokinase. Illustrations of the two proteins and the neutrophils have been downloaded from Biorender. The figure was made in Adobe Illustrator CS6
Paper: Pathophysiology of the Neutropenia of GSDIb and G6PC3 Deficiency: Origin, Metabolism and Elimination of 1,5‐Anhydroglucitol. Maria Veiga‐da‐Cunha, et al. J Inherit Metab Dis. 2025 Sep 16;48(5). PMC12441222, F2
Pathway figure: Illustration of 1,5‐anhydroglucitol metabolism in neutrophils, highlighting the impact of inactivating SGLT5 variants, starch‐rich diets, and SGLT2 inhibitor treatment in the context of GSD1b and G6PC3 deficiency
